Organism: Rattus norvegicus
Source: miRTarBase
Content: experimentally tested microRNA to target interactions; genes are those of the organism named

Repressed targets with strong evidence (21):
- G6pd (glucose-6-phosphate dehydrogenase): Luciferase reporter assay; PMID 25583113
- Gja1 (gap junction protein, alpha 1): Luciferase reporter assay, qRT-PCR, Western blot (site AAACUAAUGUGUUUGACAUUCCA, CCCCCCAAAAAAAAAACAUUCCA); PMID 17401374
- Hcn4 (hyperpolarization activated cyclic nucleotide-gated potassium channel 4): Reporter assay, real-timeRT-PCR, Western blot; PMID 17516552
- Mef2a (myocyte enhancer factor 2a): Reporter assay;Western blot;qRT-PCR; PMID 19188439, 26476318
- Bcl2 (BCL2, apoptosis regulator): Luciferase reporter assay, qRT-PCR, Western blot, Reporter assay;Western blot;qRT-PCR;Other (site UAACUCACUUGGGAACAUUUUCCCA); PMID 19506341
- Fbln2 (fibulin 2): Luciferase reporter assay, qRT-PCR, Western blot; PMID 23612897
- Calm1 (calmodulin 1): Reporter assay;Western blot;qRT-PCR; PMID 19188439
- Slc8a1 (solute carrier family 8 member A1): Luciferase reporter assay (site CAGAGAUAAACCCAACAUUCCA); PMID 23436819
- Anxa5 (annexin A5): Luciferase reporter assay (site UUGCCGACAAAUAAACAUUCUC); PMID 23436819
- Calm2 (calmodulin 2): Reporter assay;Western blot;qRT-PCR; PMID 19188439
- Gclc (glutamate-cysteine ligase, catalytic subunit): Luciferase reporter assay; PMID 25583113
- Gata4 (GATA binding protein 4): Western blot;qRT-PCR; PMID 19188439
- Hsp90aa1 (heat shock protein 90 alpha family class A member 1): Western blot (site UUUGAUGCUUACCUUCAUUCCU, AUCUUAAAUUUUUUUCAUUCCC); PMID 27076094
- Hcn2 (hyperpolarization activated cyclic nucleotide gated potassium and sodium channel 2): Reporter assay, real-timeRT-PCR, Western blot; Reporter assay, real-timeRT-PCR, Western blot, Other, Western blot;qRT-PCR; PMID 17516552, 18458081
- Gadd45a (growth arrest and DNA-damage-inducible, alpha): Luciferase reporter assay, Western blot (site UUUCUACUACAGACAUUCCA, UUUCUACUACACAGAGUCUUACGA); PMID 26692938
- Sod1 (superoxide dismutase 1): Luciferase reporter assay; PMID 25583113
- Hspa4 (heat shock protein family A (Hsp70) member 4): qRT-PCR, Western blot; qRT-PCR, Western blot, Other; PMID 17715156, 20140609
- Pax3 (paired box 3): Luciferase reporter assay (site TATAACGACGGACCGTTTTGTAAGG, CTCTCCGTCTTGTGTTTATGTAAGG); PMID 21730146
- Igf1 (insulin-like growth factor 1): Luciferase reporter assay, qRT-PCR (site AAAUACACAAGUAAACAUUCCG, CCCUGCCCUUUCUUAACAUUCU); Luciferase reporter assay, qRT-PCR, ELISA, Other (site GAAAUACACAAGUAAACAUUCCA); PMID 19245789, 18801338
- Hspd1 (heat shock protein family D (Hsp60) member 1): qRT-PCR, Western blot; qRT-PCR, Western blot, Other; PMID 17715156, 20140609
- Kcnj2 (potassium inwardly-rectifying channel, subfamily J, member 2): Luciferase reporter assay, qRT-PCR, Western blot (site GCUUUUCUUUCUUUGCACAUUCCA, GCUUUUCUUUCUUUGCUUGGCUAC); Luciferase reporter assay, qRT-PCR, Western blot, Other (site GCUUUCUUUCUUUGCACAUUCCA); PMID 17401374, 19775284

Tested and not found to be a functional target (1):
- Arhgap32 (Rho GTPase activating protein 32): GFP reporter assay, Immunocytochemistry, Luciferase reporter assay, Northern blot, qRT-PCR, Western blot; PMID 16260724

microRNA: rno-miR-1-3p
